MNXR194440: reaction in the MetaNetX namespace

Reaction: ethanol (MNXM1108092) + (2S)-2-methylbutanoyl-CoA (MNXM1364163) = CoA (MNXM727276) + ethyl 2-methylbutanoate (MNXM99666)
Mass and charge balanced.
Compounds:
- ethanol (MNXM1108092; chebi:16236), C2H6O, charge 0, SMILES CCO
- (2S)-2-methylbutanoyl-CoA (MNXM1364163; chebi:88166), C26H40N7O17P3S, charge -4, SMILES CC[C@H](C)C(=O)SCCNC(=O)CCNC(=O)[C@H](O)C(C)(C)COP(=O)([O-])OP(=O)([O-])OC[C@H]1O[C@@H](N2C=NC3=C2N=CN=C3N)[C@H](O)[C@@H]1OP(=O)([O-])[O-]
- CoA (MNXM727276; chebi:57287), C21H32N7O16P3S, charge -4, SMILES CC(C)(COP(=O)([O-])OP(=O)([O-])OC[C@H]1O[C@@H](N2C=NC3=C2N=CN=C3N)[C@H](O)[C@@H]1OP(=O)([O-])[O-])[C@@H](O)C(=O)NCCC(=O)NCCS
- ethyl 2-methylbutanoate (MNXM99666; chebi:88452), C7H14O2, charge 0, SMILES CCOC(=O)C(C)CC

The same reaction in each source database:
- Rhea 65472: 2-methylbutanoyl-CoA + ethanol = ethyl 2-methylbutanoate + CoA
